Pathway figure: Modeling tissue‐relevant Caenorhabditis elegans metabolism at network, pathway, reaction, and metabolite levels
Paper: PMC7537831
Text mining of the figure suggests these Caenorhabditis elegans genes: hpo-8, let-767, art-1, elo-1, maoc-1, daf-22, dhs-28, acox-1.4, acox-3, acox-1.1, acox-1.3
